SBML model, repository sybila/bn-ck-analysis: Lymphoid and myeloid cell specification and transdifferentiation

Publication: PMID 28584084

Blood cells are derived from a common set of hematopoietic stem cells, which differentiate into more specific progenitors of the myeloid and lymphoid lineages, ultimately leading to differentiated cells. This developmental process is controlled by a complex regulatory network involving cytokines and their receptors, transcription factors, and chromatin remodelers. Using public data and data from our own molecular genetic experiments (quantitative PCR, Western blot, EMSA) or genome-wide assays (RNA-sequencing, ChIP-sequencing), we have assembled a comprehensive regulatory network encompassing the main transcription factors and signaling components involved in myeloid and lymphoid development. Focusing on B-cell and macrophage development, we defined a qualitative dynamical model recapitulating cytokine-induced differentiation of common progenitors, the effect of various reported gene knockdowns, and the reprogramming of pre-B cells into macrophages induced by the ectopic expression of specific transcription factors. The resulting network model can be used as a template for the integration of new hematopoietic differentiation and transdifferentiation data to foster our understanding of lymphoid/myeloid cell-fate decisions.

Compartments: extracellular; cytosol

Species
- Csf1: symbol S_9; in extracellular; fixed. Uniprot ID: P09603 Protein: Macrophage colony-stimulating factor 1 Gene: CSF1
- IL7: symbol S_26; in extracellular; fixed. Uniprot ID: P13232 Protein: Interleukin-7 Gene: IL7
- Foxo1_gene: symbol S_1; in cytosol; initial 0; levels 0-1. Uniprot ID: Q12778 Protein: Forkhead box protein O1 Gene: FOXO1
- Gfi1: symbol S_2; in cytosol; initial 0; levels 0-1. Uniprot ID: Q99684 Protein: Zinc finger protein Gfi-1 Gene: GFI1
- Runx1: symbol S_3; in cytosol; initial 0; levels 0-1. Uniprot ID: Q01196 Protein: Runt-related transcription factor 1 Gene: RUNX1
- Foxo1: symbol S_4; in cytosol; initial 0; levels 0-1. Uniprot ID: Q12778 Protein: Forkhead box protein O1 Gene: FOXO1
- Pax5: symbol S_5; in cytosol; initial 0; levels 0-1. Uniprot ID: Q02548 Protein: Paired box protein Pax-5 Gene: PAX5 Activated form of Pax5 gene
- Id2: symbol S_6; in cytosol; initial 0; levels 0-1. Uniprot ID: Q02363 Protein: DNA-binding protein inhibitor ID-2 Gene: ID2
- Pax5_gene: symbol S_7; in cytosol; initial 0; levels 0-1. Uniprot ID: Q02548 Protein: Paired box protein Pax-5 Gene: PAX5
- E2A_gene: symbol S_8; in cytosol; initial 0; levels 0-1. Uniprot ID: P15923 Protein: Transcription factor E2-alpha Gene: TCF3
- Flt3: symbol S_10; in cytosol; initial 0; levels 0-1. Uniprot ID: P36888 Protein: Receptor-type tyrosine-protein kinase FLT3 Gene: FLT3
- Ebf1: symbol S_11; in cytosol; initial 0; levels 0-1. Uniprot ID: Q9UH73 Protein: Transcription factor COE1 Gene: EBF1
- Egr1: symbol S_12; in cytosol; initial 0; levels 0-1. Uniprot ID: P18146 Protein: Early growth response protein 1 Gene: EGR1
- Ets1: symbol S_13; in cytosol; initial 0; levels 0-1. Uniprot ID: P14921 Protein: Protein C-ets-1 Gene: ETS1
- Pax5_protein_active: symbol S_14; in cytosol; initial 0; levels 0-1. Uniprot ID: Q02548 Protein: Paired box protein Pax-5 Gene: PAX5
- Cebpa_gene: symbol S_15; in cytosol; initial 0; levels 0-1. Uniprot ID: P49715 Protein Name: CCAAT/enhancer-binding protein alpha Gene Name: CEBPA
- IL7r_activated: symbol S_16; in cytosol; initial 0; levels 0-1. Uniprot ID: P16871 Protein: Interleukin-7 receptor subunit alpha Gene: IL7R Activated from of IL7R
- Mac1: symbol S_17; in cytosol; initial 0; levels 0-1. Uniprot ID: P11215 Protein: Integrin alpha-M Gene: ITGAM Activated from of the Mac1 gene
- Mac1_gene: symbol S_18; in cytosol; initial 0; levels 0-1. Uniprot ID: P11215 Protein: Integrin alpha-M Gene: ITGAM
- Cd19: symbol S_19; in cytosol; initial 0; levels 0-1. Uniprot ID: P15391 Protein: B-lymphocyte antigen CD19 Gene: CD19 Refers to the activated form of the gene.
- Spi1_2: symbol S_20; in cytosol; initial 0; levels 0-1. Uniprot ID: P17947 Protein: Transcription factor PU.1 Gene: SPI1
- IL7r: symbol S_21; in cytosol; initial 0; levels 0-1. Uniprot ID: P16871 Protein: Interleukin-7 receptor subunit alpha Gene: IL7R
- CD19_gene: symbol S_22; in cytosol; initial 0; levels 0-1. Uniprot ID: P15391 Protein: B-lymphocyte antigen CD19 Gene: CD19
- Ebf1_gene: symbol S_23; in cytosol; initial 0; levels 0-1. Uniprot ID: Q9UH73 Protein: Transcription factor COE1 Gene: EBF1
- Csf1r_activated: symbol S_24; in cytosol; initial 0; levels 0-1. Uniprot ID: P07333 Protein: Macrophage colony-stimulating factor 1 receptor Gene: CSF1R Activated form of CSF1R
- E2A: symbol S_25; in cytosol; initial 0; levels 0-1. Uniprot ID: P15923 Protein: Transcription factor E2-alpha Gene: TCF3
- Spi1: symbol S_27; in cytosol; initial 0; levels 0-1. Uniprot ID: P17947 Protein: Transcription factor PU.1 Gene: SPI1
- Mef2c: symbol S_28; in cytosol; initial 0; levels 0-1. Uniprot ID: Q06413 Protein: Myocyte-specific enhancer factor 2C Gene: MEF2C
- Cebpb: symbol S_29; in cytosol; initial 0; levels 0-1. Uniprot ID: P17676 Protein Name: CCAAT/enhancer-binding protein beta Gene: CEBPB
- Cebpa: symbol S_30; in cytosol; initial 0; levels 0-1. Uniprot ID: P49715 Protein Name: CCAAT/enhancer-binding protein alpha Gene Name: CEBPA Refers to the activated from of the gene.
- Csf1r: symbol S_31; in cytosol; initial 0; levels 0-1. Uniprot ID: P07333 Protein: Macrophage colony-stimulating factor 1 receptor Gene: CSF1R
- E2A_protein_active: symbol S_32; in cytosol; initial 0; levels 0-1. Uniprot ID: P15923 Protein: Transcription factor E2-alpha Gene: TCF3
- Ikzf1: symbol S_33; in cytosol; initial 0; levels 0-1. Uniprot ID: Q13422 Protein: DNA-binding protein Ikaros Gene: IKZF1

Logical rules
- Foxo1_gene: level 1 if S_32 = 1 and (not (S_30 = 1) or not (S_29 = 1)); otherwise 0
   inputs: Cebpa (activates), E2A_protein_active (activates), Cebpb (activates)
   E2A_protein_active activates Foxo1_gene, unless Cebpa or Cebpb is active.
- Gfi1: level 1 if S_33 = 1 and not (S_12 = 1) or S_30 = 1 and not (S_12 = 1) or S_14 = 1; otherwise 0
   inputs: Cebpa (activates), Pax5_protein_active (activates), Ikzf1 (activates), Egr1 (activates)
   Pax5_protein_active activates Gfi1. Ikzf1 or Cebpa activate Gfi1, unless Egr1 is active.
- Runx1: level 1 if S_27 = 1; otherwise 0
   inputs: Spi1 (activates)
   Spi1 activates Runx1.
- Foxo1: level 1 if S_25 = 1; otherwise 0
   inputs: E2A (activates), Cebpa (inhibits)
   E2A activates Foxo1, unless Cebpa is active.
- Pax5: level 1 if S_7 = 1; otherwise 0
   inputs: Pax5_gene (activates)
   Pax5_gene activates Pax5.
- Id2: level 1 if S_29 = 1 and not (S_2 = 1) and not (S_11 = 1) and S_27 = 1 and S_30 = 1; otherwise 0
   inputs: Gfi1 (activates), Spi1 (activates), Cebpa (activates), Ebf1 (activates), Cebpb (activates)
   Cebpb, Cebpa and Spi1 activate, unless Ebf1 and Gfi1 are active.
- Pax5_gene: level 1 if S_11 = 1 and (not (S_30 = 1) or not (S_29 = 1)); otherwise 0
   inputs: Cebpa (activates), Ebf1 (activates), Cebpb (activates)
   Ebf1 activates Pax5_gene, unless Cebpa or Cebpb are active.
- E2A_gene: level 1 if S_33 = 1 and S_11 = 1 and S_14 = 1 or S_33 = 1 and S_27 = 1; otherwise 0
   inputs: Spi1 (activates), Ebf1 (activates), Pax5_protein_active (activates), Ikzf1 (activates)
   Ikzf1, Ebf1 and Pax5_protein_active activate E2A_gene. Ikzf1 and Spi1 activates E2A_gene.
- Flt3: level 1 if S_27 = 1 and not (S_14 = 1) and S_33 = 1; otherwise 0
   inputs: Spi1 (activates), Pax5_protein_active (activates), Ikzf1 (activates)
   Spi1 and Ikzf1 activate Flt3, unless Pax5_protein_active.
- Ebf1: level 1 if S_23 = 1; otherwise 0
   inputs: Ebf1_gene (activates)
   Ebf1_gene activates Ebf1.
- Egr1: level 1 if S_14 = 1 or S_27 = 1 and not (S_2 = 1) or S_20 = 1; otherwise 0
   inputs: Spi1 (activates), Gfi1 (activates), Pax5_protein_active (activates), Spi1_2 (activates)
   Pax5_protein_active or Spi1_2 activate Egr1. Spi1 activates Egr1, unless Gfi1 is active.
- Ets1: level 1 if S_32 = 1; otherwise 0
   inputs: E2A_protein_active (activates)
   E2A_protein_active activates Ets1.
- Pax5_protein_active: level 1 if S_5 = 1 and not (S_6 = 1); otherwise 0
   inputs: Pax5 (activates), Id2 (activates)
   Pax5 activates Pax5_protein_active, unless Id2 is active.
- Cebpa_gene: level 1 if S_27 = 1 and S_3 = 1 and not (S_4 = 1); otherwise 0
   inputs: Spi1 (activates), Foxo1 (activates), Runx1 (activates)
   Spi1 and Runx1 activates Cebpa_gene, unless Foxo1 is active.
- IL7r_activated: level 1 if S_26 = 1 and S_21 = 1; otherwise 0
   inputs: IL7 (activates), IL7r (activates)
   IL7 and IL7r activate IL7r_activated.
- Mac1: level 1 if S_18 = 1; otherwise 0
   inputs: Mac1_gene (activates)
   Mac1_gene activates Mac1.
- Mac1_gene: level 1 if S_27 = 1; otherwise 0
   inputs: Spi1 (activates)
   Spi1 activates Mac1_gene.
- Cd19: level 1 if S_22 = 1; otherwise 0
   inputs: CD19_gene (activates)
   CD19_gene activates Cd19.
- Spi1_2: level 1 if S_3 = 1 and S_27 = 1 and (not (S_4 = 1) and not (S_33 = 1) or not (S_2 = 1)) or S_3 = 1 and S_27 = 1 and S_24 = 1 and (S_30 = 1 or S_29 = 1); otherwise 0
   inputs: Spi1 (activates), Gfi1 (activates), Foxo1 (activates), Cebpa (activates), Csf1r_activated (activates), Runx1 (activates), Ikzf1 (activates), Cebpb (activates)
   Runx1, Cs1lr_activated, Spi1 and Cebpa or Cebpb activate Spi1_2. Runx1 and Spi1 activate Spi1_2, unless Gfi1 or Foxo1 and Ikzf1 are active.
- IL7r: level 1 if S_11 = 1 and S_4 = 1 and (not (S_30 = 1) or not (S_29 = 1)) or S_27 = 1 and S_28 = 1 and (not (S_30 = 1) or not (S_29 = 1)); otherwise 0
   inputs: Mef2c (activates), Spi1 (activates), Cebpa (activates), Foxo1 (activates), Ebf1 (activates), Cebpb (activates)
   Ebf1 and Foxo1 activate IL7r, unless Cebpa or Cebpb are active. Spi1 and Mef2c activate IL7r, unless Cebpa or Cebpb are active.
- CD19_gene: level 1 if S_14 = 1 and not (S_30 = 1); otherwise 0
   inputs: Cebpa (activates), Pax5_protein_active (activates)
   Pax5_protein_active activates the Cd19_gene, unless Cebpa is active.
- Ebf1_gene: level 1 if S_32 = 1 and S_27 = 1 and S_4 = 1 and S_13 = 1 and S_3 = 1 and S_16 = 1 and (not (S_30 = 1) or not (S_29 = 1)) or S_32 = 1 and S_4 = 1 and S_11 = 1 and S_13 = 1 and S_14 = 1 and (not (S_30 = 1) or not (S_29 = 1)); otherwise 0
   inputs: Spi1 (activates), Foxo1 (activates), Cebpa (activates), E2A_protein_active (activates), Ebf1 (activates), Ets1 (activates), Pax5_protein_active (activates), Runx1 (activates), IL7r_activated (activates), Cebpb (activates)
   E2A_protein_active along iwth Ebf1, Ets1, Foxo1 and Pax5_protein_active activate Ebf1_gene, unless Cebpa or Cebpb are active.
- Csf1r_activated: level 1 if S_31 = 1 and S_9 = 1; otherwise 0
   inputs: Csf1r (activates), Csf1 (activates)
   Csf1r and Csf1 activates Csf1r_activated.
- E2A: level 1 if S_8 = 1; otherwise 0
   inputs: E2A_gene (activates)
   E2A_gene activates E2A.
- Spi1: level 1 if S_27 = 1 and S_3 = 1 and not (S_4 = 1) and S_33 = 1 or S_4 = 1 and S_11 = 1 and S_33 = 1 and (not (S_27 = 1) or not (S_3 = 1)) or S_27 = 1 and S_3 = 1 and (S_2 = 1 or not (S_24 = 1) and not (S_29 = 1) or not (S_30 = 1) and not (S_24 = 1)); otherwise 0
   inputs: Spi1 (activates), Gfi1 (activates), Foxo1 (activates), Cebpa (activates), Csf1r_activated (activates), Ebf1 (activates), Runx1 (activates), Ikzf1 (activates), Cebpb (activates)
   Spi1 and Runx1 and (Gfi1 or not Cepbb and not Csf1r_activated or not Cebpa and not Csf1r_activated) activate Spi1. Foxo1, Ebf1 and Ikzf1 activate Spi1, unless Runx1 or Spi1 are active. Spi1, Runx1, Ikzf1 and not Foxo1 activate Spi1.
- Mef2c: level 1 if S_27 = 1 and (not (S_30 = 1) or not (S_29 = 1)); otherwise 0
   inputs: Spi1 (activates), Cebpa (activates), Cebpb (activates)
   Spi1 activates Mef2c, unless Cebpa or Cebpb are active.
- Cebpb: level 1 if S_20 = 1 and (S_30 = 1 or S_29 = 1); otherwise 0
   inputs: Cebpa (activates), Spi1_2 (activates), Cebpb (activates)
   Spi1_2 and Cebpa or Cebpb activate Cebpb.
- Cebpa: level 1 if S_15 = 1 or S_30 = 1; otherwise 0
   inputs: Cebpa (activates), Cebpa_gene (activates)
   Cebpa or Cebpa_gene activate Cebpa.
- Csf1r: level 1 if S_27 = 1 and not (S_14 = 1); otherwise 0
   inputs: Spi1 (activates), Pax5_protein_active (activates)
   Spi1 activates Csf1r unless Pax5_protein_active.
- E2A_protein_active: level 1 if S_25 = 1 and not (S_6 = 1); otherwise 0
   inputs: E2A (activates), Id2 (activates)
   E2A activates E2A_protein_active, unless Id2 is active.
- Ikzf1: level 1 if S_28 = 1 or S_14 = 1; otherwise 0
   inputs: Mef2c (activates), Pax5_protein_active (activates)
   Mef2c or Pax5_protein_active activate Ikzf1.